Relations of Homo sapiens KRCC1 in Comparative Toxicogenomics Database, through Pathway Commons
Pathway Commons computed the links between genes from records about chemicals. Many just mean that two genes share a chemical or a treatment in the cited papers.

KRCC1 has its state changed by AQP7 [PMID 11972053, 32406909]; AQP9 [PMID 11972053, 19341753, 32406909]; AS3MT [PMID 28537708, 32406909]; CTSL [PMID 23968587, 32406909]; GSTO1 [PMID 16930657, 32406909]; PNP [PMID 12928150, 19248796, 32406909]; SLCO1B1 [PMID 16479312, 32406909].
KRCC1 is affected by 17beta-estradiol [PMID 22574217, 23019147]; 2-methylcholine [PMID 21179406]; 4,4'-sulfonyldiphenol [PMID 25912373]; 5-aza-2'-deoxycytidine [PMID 19194470]; Lactic Acid [PMID 30851411]; N(alpha)-methyl-L-tryptophan [PMID 31054353]; Zinc deficiency [PMID 18593933]; acrylamide [PMID 32763439]; aflatoxin B1 [PMID 27153756]; arsenite(3-) [PMID 32406909]; avobenzone [PMID 31016361]; benzo[a]pyrene [PMID 24356939]; benzo[a]pyrene diol epoxide I [PMID 19150397]; bisphenol A [PMID 25912373, 30816183, 33221593, 34947998]; copper(II) sulfate [PMID 19549813]; coumestrol [PMID 19167446]; cyclophosphamide [PMID 24356939]; cyclosporin A [PMID 25562108]; dicrotophos [PMID 28302478]; doxorubicin [PMID 29803840]; formaldehyde [PMID 23649840]; iron dichloride [PMID 35984750]; leflunomide [PMID 28988120]; methyl methanesulfonate [PMID 23649840]; methylmercury chloride [PMID 28001369].
KRCC1 is affected by mycophenolic acid [PMID 24356939]; nickel atom [PMID 23195993]; ochratoxin A [PMID 24356939]; ozone [PMID 35430440]; perfluorooctane-1-sulfonic acid [PMID 27153767]; quercetin [PMID 21632981]; silicon dioxide [PMID 25351596]; sodium arsenite [PMID 34032870]; sulforaphane [PMID 31838189]; sunitinib [PMID 31533062]; thimerosal [PMID 27188386]; titanium dioxide [PMID 34973136]; trichostatin A [PMID 24935251]; urethane [PMID 28818685]; valproic acid [PMID 23179753, 24935251, 25192806, 25979313, 27188386, 28001369 and 1 more]; zoledronic acid [PMID 20977926].
KRCC1 is in a complex with G3BP1.